Pathway figure: Comparison of the NAD reductive pathways of Enterobacteriaceae and Pasteurellaceae
Paper: NAD+ Utilization in Pasteurellaceae: Simplification of a Complex Pathway. Gabriele Gerlach, et al. J Bacteriol. 2006 Oct;188(19):6719-6727. PMC1595515, F4

Caption: Comparison of the NAD reductive pathways of Enterobacteriaceae and Pasteurellaceae. (Left) Enzyme functions of the Enterobacteriaceae are presented. Three pathways are shown: (i) the de novo biosynthetic pathway, (ii) the pyridine nucleotide salvage pathway, and (iii) the uptake pathway. The de novo biosynthesis pathway consists of nadB (l-Asp oxidase), nadA (quinolinic acid synthase), nadC (quinolinic acid phosphoribosyltransferase), nadD (deamido-NAD pyrophosphorylase), nadE (NAD synthase), and nadF (NAD kinase). The pyridine nucleotide salvage pathway consists of pncA (NAm deamidase), pncB (NaMN pyrophosphorylase), pncC (NMN deamidase), and pnuE (NAD pyrophosphatase). The uptake/resynthesis system consists of pnuC (NR permease), pnuB and pnuD encoding an as yet undefined NMN uptake system (), and nadR (NR kinase and NMN adenylyltransferase). (Right) Summary of the characterized protein factors of the family Pasteurellaceae: nadV (phosphoribosyl pyrophosphate transferase), pnuC (NR permease), and nadR (NR kinase and NMN adenylyltransferase). For more details, see the text.
